3-Oxo-delta1-steroid (cpd01884) in ModelSEED biochemistry

formula C19H28O, charge 0, mass 272.0; SMILES CC12CCCC1C1CCC3CC(=O)C=CC3(C)C1CC2; InChIKey LYQLGOGKDQKQAX-UHFFFAOYSA-N

KEGG C02941

Formed in:
- 3-Oxosteroid + A <=> 3-Oxo-delta1-steroid + AH2 (rxn06471, EC 1.3.99.4)
- 3-Oxo-5beta-steroid + A <=> 3-Oxo-delta1-steroid + AH2 (rxn15423, EC 1.3.99.4)
- 3-Oxo-5alpha-steroid + A <=> 3-Oxo-delta1-steroid + AH2 (rxn15424, EC 1.3.99.4)